protein-N(pi)-phosphohistidine--D-galactose phosphotransferase
Rhea reaction RHEA:49260

Enzyme classification: EC 2.7.1.204, protein-N(pi)-phosphohistidine--D-galactose phosphotransferase
Equation: N(pros)-phospho-L-histidyl-[protein] + D-galactose(out) = D-galactose 6-phosphate(in) + L-histidyl-[protein]
Left side:
- N(pros)-phospho-L-histidyl-[protein]: GENERIC:9746; reactive part N(pros)-phospho-L-histidine residue (CHEBI:64837)
- D-galactose [D-galactopyranose] (outside): CHEBI:4139; formula C6H12O6, charge 0; SMILES OC[C@H]1OC(O)[C@H](O)[C@@H](O)[C@H]1O
Right side:
- D-galactose 6-phosphate [D-galactopyranose 6-phosphate(2−)] (inside): CHEBI:91004; formula C6H11O9P, charge -2; SMILES O=P([O-])([O-])OC[C@H]1OC(O)[C@H](O)[C@@H](O)[C@H]1O
- L-histidyl-[protein]: GENERIC:9745; reactive part L-histidine residue (CHEBI:29979)
Reaction SMILES (left to right): *N[C@@H](CC1=CN=CN1P(=O)([O-])[O-])C(*)=O.OC[C@H]1OC(O)[C@H](O)[C@@H](O)[C@H]1O>>O=P([O-])([O-])OC[C@H]1OC(O)[C@H](O)[C@@H](O)[C@H]1O.*N[C@@H](CC1=CNC=N1)C(*)=O
Status: approved, transport across a membrane, chemically balanced.
Cross-references: MetaCyc RXN-15169

Enzymes curated in Swiss-Prot (1 proteins, 1 organisms):
- Lactococcus lactis subsp. cremoris (strain MG1363): ptcB, PTS system galactose-specific EIIB component (A2RIE6; curator inference; PMID:30123211)

Literature: PMID:22660715, PMID:23421335
